Target: MOAP1
Organism: Homo sapiens
Identifier: Q96BY2
Protein name: Modulator of apoptosis 1

Regulation collected from pathway and interaction resources:
ANAPC1+ANAPC10+ANAPC11+ANAPC13+ANAPC2+ANAPC4+ANAPC5+ANAPC7+CDC16+CDC23+CDC26+CDC27 complex inhibits MOAP1 [SIGNOR; PMID 22529100]
FZR1 (Fizzy-related protein homolog) inhibits MOAP1 [SIGNOR; PMID 22529100]
TRIM39 (E3 ubiquitin-protein ligase TRIM39) activates MOAP1 [SIGNOR; PMID 19100260]
UBR5 (E3 ubiquitin-protein ligase UBR5) inhibits MOAP1 [SIGNOR; PMID 27721409]
hsa-miR-1228-3p targets the mRNA of MOAP1 [miRTarBase; PMID 22434376]
Binding partners, no direction known: BAX [Cui2007, HINT, HPRD, SPIKE; PMID 11060313, 15949439, 16713569]; BCL2 [Cui2007, HPRD, SPIKE; PMID 11060313, 16713569]; CCDC85B [HPRD, SPIKE; PMID 16189514]; DPPA2 [HPRD, SPIKE; PMID 16189514, 16713569]; MAGEH1 [HPRD, SPIKE; PMID 16189514, 16713569]; MOAP1 [BioGRID, HINT, HPRD; PMID 11060313, 34357660, 36949045]; THOC1 [HuRI, IntAct; PMID 25416956, 31515488, 32296183]; UBQLN4 [HPRD, SPIKE; PMID 16713569]

Intercellular roles and location: intracellular
NetPath pathways: Tumor necrosis factor (TNF) alpha